Ortholog: multicomponent K+:H+ antiporter subunit C
KEGG ortholog K05560
Symbol: phaC

Functional classification:
* KEGG Orthology (KO) > Brite Hierarchies > Protein families: signaling and cellular processes > Transporters
* Transporters > Other transporters > Electrochemical potential-driven transporters

Genes in model organisms:
* Pseudomonas aeruginosa PAO1: PA1055

Cross-references:
* COG: COG1006
* TC: 2.A.63.1

References:
* Yamaguchi T et al. pH-dependent regulation of the multi-subunit cation/proton antiporter Pha1 system from Sinorhizobium meliloti. Microbiology 155:2750-6 (2009) PMID:19460820
* Putnoky P et al. The pha gene cluster of Rhizobium meliloti involved in pH adaptation and symbiosis encodes a novel type of K+ efflux system. Mol Microbiol 28:1091-101 (1998) PMID:9680201
